Reaction: H2O + N-Acetyl-2-hydroxy-L-tryptophan methyl ester <-> Methanol + N-Acetyl-2-hydroxy-L-tryptophan (SABIO-RK)

Bacillus amyloliquefaciens: subtilisin (EC 3.4.21.62), apr (P00782). Source: Kinetic specificities of BPN' and Carlsberg subtilisins. Mapping the aromatic binding site (PMID 102640).
  - H2O + N-Acetyl-2-hydroxy-L-tryptophan methyl ester => N-Acetyl-2-hydroxy-L-tryptophan + Methanol; rate law Michaelis-Menten; pH 7.8, 25 °C; Km(N-Acetyl-2-hydroxy-L-tryptophan methyl ester) 0.0032 ± 0.0003 M, kcat 1.3 ± 0.1 s^-1, kcat/Km(N-Acetyl-2-hydroxy-L-tryptophan methyl ester) 410 ± 50 M^-1 s^-1
Bacillus licheniformis: subtilisin (EC 3.4.21.62), subC (P00780). Source: Kinetic specificities of BPN' and Carlsberg subtilisins. Mapping the aromatic binding site (PMID 102640).
  - N-Acetyl-2-hydroxy-L-tryptophan methyl ester + H2O => Methanol + N-Acetyl-2-hydroxy-L-tryptophan; rate law Michaelis-Menten; pH 7.8, 25 °C; Km(N-Acetyl-2-hydroxy-L-tryptophan methyl ester) 0.0014 ± 0.0001 M, kcat/Km(N-Acetyl-2-hydroxy-L-tryptophan methyl ester) 2600 ± 100 M^-1 s^-1, kcat 3.7 ± 0.1 s^-1